Reaction class: C1a-C1b:*-Z:C1c-C1c
KEGG reaction class RC00961 (atom-type changes at the reaction centre, the different atoms and the matched atoms)

Substrate-product pairs:
* L-Alanine / L-Selenocysteine

Reactions:
* L-Selenocysteine + Reduced acceptor <=> Hydrogen selenide + L-Alanine + Acceptor (R03599)
